Gene list: CHEN_MET1/GUS-A-SUECICA_DN
Species: Arabidopsis thaliana
Database: PlantGSEA
Description: Down-regulated in the met1-RNAi A. suecica line relative to a GUS-A. suecica  line (TableS5 PubmedID:18430920)

One of the eminent opportunities afforded by modern genomic technologies is the potential to provide a mechanistic understanding of the processes by which genetic change translates to phenotypic variation and the resultant appearance of distinct physiological traits. Indeed much progress has been made in this area, particularly in biomedicine where functional genomic information can be used to determine the physiological state (e.g., diagnosis) and predict phenotypic outcome (e.g., patient survival). Ecology currently lacks an analogous approach where genomic information can be used to diagnose the presence of a given physiological state (e.g., stress response) and then predict likely phenotypic outcomes (e.g., stress duration and tolerance, fitness).Here, we demonstrate that a compendium of genomic signatures can be used to classify the plant abiotic stress phenotype in Arabidopsis according to the architecture of the transcriptome, and then be linked with gene coexpression network analysis to determine the underlying genes governing the phenotypic response. Using this approach, we confirm the existence of known stress responsive pathways and marker genes, report a common abiotic stress responsive transcriptome and relate phenotypic classification to stress duration.Linking genomic signatures to gene coexpression analysis provides a unique method of relating an observed plant phenotype to changes in gene expression that underlie that phenotype. Such information is critical to current and future investigations in plant biology and, in particular, to evolutionary ecology, where a mechanistic understanding of adaptive physiological responses to abiotic stress can provide researchers with a tool of great predictive value in understanding species and population level adaptation to climate change.
Authors: Liming Lai and Xijin Ge
Collection: Literature

Genes (74):
AT1G13990, AT1G21590, AT1G33950, AT1G54650, AT1G60610, AT1G71520, AT1G72290, AT1G78110, AT2G05510, AT2G05530, AT2G15960, AT2G16580, AT2G17970, AT2G20060, AT2G33830, AT3G12440, AT3G19895, AT3G22240, AT3G28990, AT3G42060, AT3G46850, AT3G51710, AT3G61280, AT4G13030, AT4G14350,
AT4G14500, AT4G17020, AT4G19940, AT4G21310, AT4G27450, AT4G32900, AT4G33290, AT5G02520, AT5G07730, AT5G24260, AT5G28920, AT5G35450, AT5G39520, AT5G45490, AT5G55450, ATR, C/VIF1, CBF1, COR314-TM2, CRF8, CYP705A28, DI19, DIN9, GASA1, GLUR2,
GSTF3, HB23, KIN1, KIN2, LYK2, MYB67, PCC1, PCR1, PDF1.2, PDF1.2c, PDF1.3, PR1, PR4, PRB1, PRXCB, PUM17, QRT1, RD22, SIP1, SPR1, TCH2, TPR8, VSP1, VSP2
